MNXR161321: Phospholipid: diacylglycerol acyltransferase (16:1(9Z)/20:5(5Z,8Z,11Z,14Z,17Z)/18:2(9Z,12Z))

Reaction: 1,2-Diacyl-sn-glycerol(16:1(9Z)/20:5(5Z,8Z,11Z,14Z,17Z)) (MNXM1091529) + Phosphatidylethanolamine(20:5(5Z,8Z,11Z,14Z,17Z)/18:2(9Z,12Z)) (MNXM1093904) = 1-20:5(5Z,8Z,11Z,14Z,17Z)-2-lysophosphatidylethanolamine (MNXM1091657) + Triacylglycerol (16:1(9Z)/20:5(5Z,8Z,11Z,14Z,17Z)/18:2(9Z,12Z)) (MNXM1094207)
Not balanced or not checked.
Compounds:
- 1,2-Diacyl-sn-glycerol(16:1(9Z)/20:5(5Z,8Z,11Z,14Z,17Z)) (MNXM1091529; biggM:12dgr1619Z205n3)
- Phosphatidylethanolamine(20:5(5Z,8Z,11Z,14Z,17Z)/18:2(9Z,12Z)) (MNXM1093904; biggM:pe205n3182n6)
- 1-20:5(5Z,8Z,11Z,14Z,17Z)-2-lysophosphatidylethanolamine (MNXM1091657; biggM:1agpe205)
- Triacylglycerol (16:1(9Z)/20:5(5Z,8Z,11Z,14Z,17Z)/18:2(9Z,12Z)) (MNXM1094207; biggM:tag1619Z205n3182n6)

The same reaction in each source database:
- BiGG PLDAGAT_HDE_EPA_LNA_PE_15_c (Phospholipid: diacylglycerol acyltransferase (16:1(9Z)/20:5(5Z,8Z,11Z,14Z,17Z)/18:2(9Z,12Z))): 1-20:5(5Z,8Z,11Z,14Z,17Z)-2-lysophosphatidylethanolamine + Triacylglycerol (16:1(9Z)/20:5(5Z,8Z,11Z,14Z,17Z)/18:2(9Z,12Z)) = 1,2-Diacyl-sn-glycerol(16:1(9Z)/20:5(5Z,8Z,11Z,14Z,17Z)) + Phosphatidylethanolamine(20:5(5Z,8Z,11Z,14Z,17Z)/18:2(9Z,12Z))
